# hsa-miR-6784-3p

Organism: Homo sapiens
Source: miRTarBase
Content: experimentally tested microRNA to target interactions; genes are those of the organism named

Weak evidence from HITS-CLIP, PMID 19536157 (15):
ITPA, C3orf18, ZNF207, CDCA4, FAM229B, FSCN1, CLLU1-AS1, UBD, TRAF7, SRF, PSME3, RAB31, IGF2, TIGIT, APOA5

Weak evidence from HITS-CLIP, PMID 23313552 (8):
IER3IP1 CNNM3 SPRING1 NRIP1 PRY2 BCAS4 PRY RNF115

Weak evidence from HITS-CLIP, PMID 23824327 (22):
CALCOCO2, GABPB1, SURF6, MVB12B, TIMM8A, DSN1, KIAA1549, ZBTB21, MARVELD1, ZDHHC22, WDR3, NRIP3, AMOTL2, ZNF324B, MED18, ZMAT3, JMY, GFPT1, APOB, TRIP11, HNRNPK, GJB1

Weak evidence from HITS-CLIP, PMID 27418678 (3):
- JAKMIP2 (janus kinase and microtubule interacting protein 2)
- SNAP47 (synaptosome associated protein 47)
- GABPB2 (GA binding protein transcription factor subunit beta 2)

Weak evidence from PAR-CLIP, PMID 20371350 (4):
IL36R, ZNF195, ZNF525, ZNF780A

Weak evidence from PAR-CLIP, PMID 21572407 (2):
- RUNX1T1 (RUNX1 partner transcriptional co-repressor 1)
- BCL2L15 (BCL2 like 15)

Weak evidence from PAR-CLIP, PMID 22012620 (10):
- ACKR5 (atypical chemokine receptor 5)
- GABRB3 (gamma-aminobutyric acid type A receptor subunit beta3)
- IPO7 (importin 7)
- KIFC1 (kinesin family member C1)
- MCUR1 (mitochondrial calcium uniporter regulator 1)
- ORMDL3 (ORMDL sphingolipid biosynthesis regulator 3)
- P2RY2 (purinergic receptor P2Y2)
- PGAP4 (post-GPI attachment to proteins GalNAc transferase 4)
- SLC5A2 (solute carrier family 5 member 2)
- TMOD2 (tropomodulin 2)

Weak evidence from PAR-CLIP, PMID 22100165 (1):
- HUNK (hormonally up-regulated Neu-associated kinase)

Weak evidence from PAR-CLIP, PMID 22291592 (2):
AHCYL2, GATA6

Weak evidence from PAR-CLIP, PMID 23446348 (4):
ZNF781, ELOVL5, BIRC5, ZFP69B

Weak evidence from PAR-CLIP, PMID 23592263 (3):
CELF1, CTDNEP1, HMGA1

Weak evidence from PAR-CLIP, PMID 26701625 (6):
KLF9, KMT2D, SEMA6B, ZNF669, FSTL1, CDK16

Weak evidence from PAR-CLIP, PMID 27292025 (5):
DUSP2 KDM6B NECAB3 MRPL51 ABCF3
